Pathway: tRNA-queuosine biosynthesis
Organism: Acidithiobacillus ferrooxidans (strain ATCC 23270 / DSM 14882 / CIP 104768 / NCIMB 8455) (Ferrobacillus ferrooxidans (strain ATCC 23270))

Class: tRNA modification

Member: NADPH-dependent 7-cyano-7-deazaguanine reductase, gene queF (AFE_0752), UniProt B7J648, EC 1.7.1.13
  7-aminomethyl-7-carbaguanine + 2 NADP(+) = 7-cyano-7-carbaguanine + 2 NADPH + 3 H(+) [RHEA:13409]
  Location: Cytoplasm
  Evidence for the pathway: by sequence model
Member: Queuine tRNA-ribosyltransferase, gene tgt (AFE_2059), UniProt B7J4R9, EC 2.4.2.29
  7-aminomethyl-7-carbaguanine + guanosine(34) in tRNA = 7-aminomethyl-7-carbaguanosine(34) in tRNA + guanine [RHEA:24104]
  Cofactors: Zn(2+)
  Function: Catalyzes the base-exchange of a guanine (G) residue with the queuine precursor 7-aminomethyl-7-deazaguanine (PreQ1) at position 34 (anticodon wobble position) in tRNAs with GU(N) anticodons (tRNA-Asp, -Asn, -His and -Tyr). Catalysis occurs through a double-displacement mechanism. The nucleophile active site attacks the C1' of nucleotide 34 to detach the guanine base from the RNA, forming a covalent enzyme-RNA intermediate. The proton acceptor active site deprotonates the incoming PreQ1, allowing a nucleophilic attack on the C1' of the ribose to form the product. After dissociation, two additional enzymatic reactions on the tRNA convert PreQ1 to queuine (Q), resulting in the hypermodified nucleoside queuosine (7-(((4,5-cis-dihydroxy-2-cyclopenten-1-yl)amino)methyl)-7-deazaguanosine).
  Evidence for the pathway: by sequence model
